NLRP2: innate immunity interactions
Curated in InnateDB. Organism: Homo sapiens.

PYCARD, CASP1, PANX1 and P2RX7 physically associate with NLRP2 (physical association). anti bait coimmunoprecipitation, astrocyte of the cerebral cortex, PMID 23625868